salicylate glucosides biosynthesis I

Organisms with evidence: Arabidopsis thaliana, Nicotiana tabacum
Source: MetaCyc
The source copy stores no step order; order and directions below are inferred from shared metabolites.

Reaction steps:
1. UDP-α-D-glucose + salicylate => salicylate 2-O-β-D-glucoside + UDP + H+ (EC 2.4.1.-; RXN-11658)
   enzyme: salicylate glucosyltransferase (glucoside-forming) [Arabidopsis thaliana], encoded by AT2G43820 (At2g43820)
   enzyme: salicylate glucosyltransferase [Nicotiana tabacum], encoded by TOGT1 (Q9AT54)
2. salicylate 2-O-β-D-glucoside => 2,5-dihydroxybenzoate 2-O-β-D-glucoside (EC 1.14.-.-; RXN-11704)
   no enzyme is linked to this step in the database

Genes (2): AT2G43820, TOGT1

Identifier: PWY-6621
Synonyms: salicylate glucosides biosynthesis I,2,5-dihydroxybenzoate 2-O-β-D-glucoside biosynthesis,2,5-dihydroxybenzoic acid 2-O-β-D-glucoside biosynthesis; salicylic acid glucosides biosynthesis I
Pathway class: Salicylate Glycosylation
Expected taxonomic range: Arabidopsis thaliana
